Activation, PTGS-1 (Prostaglandin-endoperoxide synthase 1) leads to Increase, platelet aggregation
Key event relationship 1480, AOP-Wiki
Upstream event: Activation, PTGS-1 (Prostaglandin-endoperoxide synthase 1)
Downstream event: Increase, platelet aggregation

Part of:
- Gastric ulcer formation (AOP 217)